MNXR163121: Tetracycline transport

Reaction: PMF (MNXM01) [side 1] + tetracycline (MNXM97613) [side 1] = PMF (MNXM01) [side 2] + tetracycline (MNXM97613) [side 2]
Mass and charge balanced. Transport between compartments.
Compounds:
- PMF (MNXM01; mnx:PMF), H, charge 1, SMILES [H+]
- tetracycline (MNXM97613; chebi:77932), C22H24N2O8, charge 0, SMILES C[NH+](C)[C@@H]1C([O-])=C(C(N)=O)C(=O)[C@@]2(O)C(O)=C3C(=O)C4=C(C=CC=C4O)[C@@](C)(O)[C@H]3C[C@@H]12

The same reaction in each source database:
- BiGG TTRCYCt2pp (Tetracycline transport): H+ [cytosol] + Tetracycline [cytosol] = H+ [periplasm] + Tetracycline [periplasm]
